Organism: Homo sapiens
Source: UniProt family, subfamily

Members (2):
1. AZIN1, AZIN2

Category: ODC antizyme inhibitor